Candidate Homo sapiens genes, from OCR of the figure and alias matching: CDK1, MCC, CDC20, BUB3, APC

Caption: The spindle assembly checkpoint and error correction. (A) The SAC pathway originates at kinetochores and converges, through several steps, on the assembly of the mitotic checkpoint complex (MCC), which acts as the SAC effector. MCC has been proposed to target the complex of APC/C pre-bound to a second molecule of Cdc20 (which can act both as an APC/C co-activator and as an MCC subunit) (, ). APC/CCdc20 promotes poly-ubiquitylation (Ub) of Cyclin B and Securin, promoting mitotic exit and separation of sister chromatids. MCC inhibits this activity of APC/CCdc20 until all chromosomes have achieved bi-orientation, at which point the SAC becomes “satisfied” (it subsides). (B) In this model of Aurora B function, any kinetochore–microtubule interaction, even if erroneous, satisfies the SAC. Aurora B is not a SAC component, but its ability to recognize and correct improper attachment makes it activate the SAC indirectly through generation of unattached kinetochores (as an intermediate in error correction), which are considered the only source of SAC signal. (C) In this alternative model, any tensionless kinetochore is a source of SAC signal, albeit of different signal strengths (size of the red flashes). Aurora B is directly required both for error correction and for the SAC. (B,C) were adapted from Ref. ().
Paper: The Aurora B Kinase in Chromosome Bi-Orientation and Spindle Checkpoint Signaling. Veronica Krenn, et al. Front Oncol. 2015;5:225. PMC4607871, F2
Pathway figure: Spindle assembly checkpoint and error correction
